Organism: Brucella abortus biovar 1 (strain 9-941)

Sub-pathway: succinate from succinyl-CoA (ligase route)
Step 1 of 1: Succinate--CoA ligase [ADP-forming] subunit beta, gene sucC (BruAb1_1902), UniProt Q57AX2, EC 6.2.1.5
  succinyl-CoA + ADP + phosphate => succinate + ATP + CoA [RHEA:17661]
  succinyl-CoA + GDP + phosphate => GTP + succinate + CoA [RHEA:22120]
  Cofactors: Mg(2+)
  Function: Succinyl-CoA synthetase functions in the citric acid cycle (TCA), coupling the hydrolysis of succinyl-CoA to the synthesis of either ATP or GTP and thus represents the only step of substrate-level phosphorylation in the TCA. The beta subunit provides nucleotide specificity of the enzyme and binds the substrate succinate, while the binding sites for coenzyme A and phosphate are found in the alpha subunit.
  Evidence for the pathway: by sequence model

Pathway: tricarboxylic acid cycle (carbohydrate metabolism) in Brucella abortus biovar 1 (strain 9-941).
